Selenocysteinyl-tRNA(Sec) biosynthesis in Clostridium botulinum (strain Langeland / NCTC 10281 / Type F)

Class: Aminoacyl-tRNA biosynthesis

Sub-pathway: L-seryl-tRNA(Sec) from L-serine and tRNA(Sec)
Step 1 of 1: Serine--tRNA ligase, gene serS (CLI_0026), UniProt A7G9C5, EC 6.1.1.11
  tRNA(Ser) + L-serine + ATP = L-seryl-tRNA(Ser) + AMP + diphosphate + H(+) [RHEA:12292]
  tRNA(Sec) + L-serine + ATP = L-seryl-tRNA(Sec) + AMP + diphosphate + H(+) [RHEA:42580]
  Location: Cytoplasm
  Function: Catalyzes the attachment of serine to tRNA(Ser). Is also able to aminoacylate tRNA(Sec) with serine, to form the misacylated tRNA L-seryl-tRNA(Sec), which will be further converted into selenocysteinyl-tRNA(Sec).
  Evidence for the pathway: by sequence model

Sub-pathway: selenocysteinyl-tRNA(Sec) from L-seryl-tRNA(Sec) (bacterial route)
Step 1 of 1: L-seryl-tRNA(Sec) selenium transferase, gene selA (CLI_3030), UniProt A7GHJ2, EC 2.9.1.1
  L-seryl-tRNA(Sec) + selenophosphate + H(+) = L-selenocysteinyl-tRNA(Sec) + phosphate [RHEA:22728]
  Cofactors: pyridoxal 5'-phosphate
  Location: Cytoplasm
  Function: Converts seryl-tRNA(Sec) to selenocysteinyl-tRNA(Sec) required for selenoprotein biosynthesis.
  Evidence for the pathway: by sequence model
